PCDHGA7: pathway-derived functional interactions
Reactome functional interaction network. Organism: Homo sapiens.

PCDHGA7 is acted on by [catalysis, same complex, shared input] CTNNB1.
PCDHGA7 is functionally linked, without direction, to [same complex, shared input] ACTA1, ACTA2, ACTB, ACTBL2, ACTC1, ACTG1, ACTG2, CTNNA2.
PCDHGA7 is functionally linked, without direction, to [same complex] CTNNA1, CTNNA3, CTNNAL1.
PCDHGA7 is functionally linked, without direction, to [shared input] CDH1, CDH10, CDH11, CDH12, CDH13, CDH15, CDH16, CDH17, CDH18, CDH19, CDH20, CDH22, CDH23, CDH24, CDH3, CDH4, CDH5, CDH6, CDH7, CDH8, CDH9, CDHR1, CDHR2, CELSR1, CELSR2, CELSR3, DCHS1, FAT1, FAT2, PCDH1, PCDH10, PCDH11X, PCDH11Y, PCDH12, PCDH15, PCDH20, PCDH7, PCDH8, PCDH9, PCDHA1, PCDHA10, PCDHA11, PCDHA12, PCDHA13, PCDHA2, PCDHA3, PCDHA4, PCDHA5, PCDHA6, PCDHA7, PCDHA8, PCDHA9, PCDHAC1, PCDHAC2, PCDHB1, PCDHB10, PCDHB11, PCDHB12, PCDHB13, PCDHB14, PCDHB15, PCDHB16, PCDHB2, PCDHB3, PCDHB4, PCDHB5, PCDHB6, PCDHB7, PCDHB8, PCDHGA1, PCDHGA10, PCDHGA11, PCDHGA12, PCDHGA2, PCDHGA3, PCDHGA5, PCDHGA6, PCDHGA8, PCDHGB1, PCDHGB2, PCDHGB4, PCDHGB6, PCDHGB7, PCDHGC3, PCDHGC4, PCDHGC5.